Organism: Pseudomonas aeruginosa PAO1
Location: Cytoplasmic
General function: metabolic process
Specific function: transferase activity, transferring acyl groups

Reactions
glycine + a tetrahydrofolate + NAD+ => a 5,10-methylene-tetrahydrofolate + ammonium + CO2 + NADH
pyruvate + coenzyme A + NAD+ => acetyl-CoA + CO2 + NADH
pyruvate + lipoamide => S-acetyldihydrolipoamide + CO2
acetyl-CoA + dihydrolipoamide <= S-acetyldihydrolipoamide + coenzyme A
2-oxoglutarate + coenzyme A + NAD+ => succinyl-CoA + CO2 + NADH
a [glycine-cleavage complex H protein] N6-aminomethyldihydrolipoyl-L-lysine + a tetrahydrofolate <=> a [glycine-cleavage complex H protein] N6-dihydrolipoyl-L-lysine + a 5,10-methylene-tetrahydrofolate + ammonium
glycine + a [glycine-cleavage complex H protein] N6-lipoyl-L-lysine + H+ <=> a [glycine-cleavage complex H protein] N6-aminomethyldihydrolipoyl-L-lysine + CO2
succinyl-lipoate + coenzyme A => succinyl-CoA + DIHYDROLIPOYL-OXO-GLUT-E2
2-oxoglutarate + a [2-oxoglutarate dehydrogenase E2 protein] N6-lipoyl-L-lysine + H+ => a [2-oxoglutarate dehydrogenase E2 protein] N6-S-succinyldihydrolipoyl-L-lysine + CO2
2-Keto-3-methyl-valerate + BCAA-dehydrogenase-lipoyl => BCAA-dehydrogenase-2MB-DH-lipoyl + Carbon dioxide

Gene Ontology
Function: transferase activity, transferring acyl groups
Process: metabolic process

Protein: probable dihydrolipoamide acetyltransferase (PA3415)